a plasminogen (cpd48881) in ModelSEED biochemistry

MetaCyc Plasminogens

Consumed in:
- H2O + a plasminogen <=> Plasmins + Peptides-holder (rxn59091)
- H2O + a plasminogen <=> Plasmins (rxn60159)